SH-6 compound
organism not stated, Comparative Toxicogenomics Database, MeSH C516024

SH-6 compound results in decreased activity of protein:
- AKT1 (PMID 15576458)
